A KEGG ortholog group

Diseases:
* Acute myeloid leukemia (H00003)
* Cleidocranial dysplasia (H00521)

Functional classification:
* KEGG Orthology (KO) > Not Included in Pathway or Brite > Unclassified: genetic information processing > Transcription

Name of this ortholog: core-binding factor subunit beta
KEGG ortholog K25826
Symbol: CBFB

Genes in model organisms:
* Homo sapiens (human): CBFB
* Mus musculus (house mouse): Cbfb
* Drosophila melanogaster (fruit fly): Bgb, Bro
* Caenorhabditis elegans (nematode): bro-1
* Rattus norvegicus (rat): Cbfb
* Danio rerio (zebrafish): cbfb

References:
* Liu P et al. Fusion between transcription factor CBF beta/PEBP2 beta and a myosin heavy chain in acute myeloid leukemia. Science 261:1041-4 (1993) PMID:8351518
